MNXR148164: NAD(+)--dinitrogen-reductase ADP-D-ribosyltransferase

Reaction: nicotinamide (MNXM216) + a [dinitrogen reductase]-Nomega-alpha-( ADP-D-ribosyl)-L-arginine (MNXM737186) = NAD(+) (MNXM8) + [Dinitrogen reductase] (MNXM91462)
Not balanced or not checked.
Compounds:
- nicotinamide (MNXM216; chebi:17154), C6H6N2O, charge 0, SMILES NC(=O)C1=CC=CN=C1
- a [dinitrogen reductase]-Nomega-alpha-( ADP-D-ribosyl)-L-arginine (MNXM737186; metacycM:ADP-D-ribosyl-nitrogen-reductases), C21H32N9O14P2*2, charge -1, SMILES [*]N[C@@H](CCCNC(=[NH2+])NC[C@H]1O[C@H](OP(=O)([O-])OP(=O)([O-])OC[C@H]2O[C@@H](N3C=NC4=C(N)N=CN=C43)[C@H](O)[C@@H]2O)[C@@H](O)[C@H]1O)C([*])=O
- NAD(+) (MNXM8; chebi:57540), C21H26N7O14P2, charge -1, SMILES NC(=O)C1=CC=C[N+]([C@@H]2O[C@H](COP(=O)([O-])OP(=O)([O-])OC[C@H]3O[C@@H](N4C=NC5=C4N=CN=C5N)[C@H](O)[C@@H]3O)[C@@H](O)[C@H]2O)=C1
- [Dinitrogen reductase] (MNXM91462; keggC:C03315), C7H13N5O2*2, charge 0, SMILES [*]NC(=O)[C@H](CCCNC(=N)N)NC([*])=O
EC numbers: 2.4.2.37 (NAD(+)--dinitrogen-reductase ADP-D-ribosyltransferase)

The same reaction in each source database:
- MetaCyc 2.4.2.37-RXN: a [dinitrogen reductase]-L-arginine + NAD+ = a [dinitrogen reductase]-Nomega-alpha-( ADP-D-ribosyl)-L-arginine + nicotinamide + H+
